TPA1 (SGD:S000000851)
Organism: Saccharomyces cerevisiae S288C
Type: Gene Ontology causal activity model

Annotated activities:
- TPA1 has ferrous iron binding [mutant phenotype: PMID 25381260]
- TPA1 acts in nuclear-transcribed mRNA catabolic process, deadenylation-dependent decay [mutant phenotype: PMID 16809762]
- TPA1 acts in peptidyl-proline di-hydroxylation (input RPS23B; input RPS23A) [direct assay: PMID 24550462]
- TPA1 acts in translational termination [mutant phenotype: PMID 24550462]
- TPA1 acts in peptidyl-proline di-hydroxylation [direct assay: PMID 31320474]
- TPA1 acts in regulation of translational fidelity [mutant phenotype: PMID 24550462]
- TPA1 has peptidyl-proline dioxygenase activity; input RPS23A; input RPS23B [direct assay: PMID 24550462]
- TPA1 has peptidyl-proline dioxygenase activity [direct assay: PMID 31320474]
- TPA1 has poly(A) binding [direct assay: PMID 20040577]
Other statements:
- TPA1 (located in nucleus) [high throughput direct assay: PMID 14562095]